Relations of Homo sapiens JADE2 in Comparative Toxicogenomics Database, through Pathway Commons
Pathway Commons computed the links between genes from records about chemicals. Many just mean that two genes share a chemical or a treatment in the cited papers.

JADE2 has its expression controlled by NOG [PMID 27188386].
JADE2 is affected by 2,3,7,8-tetrachlorodibenzodioxine [PMID 21570461, 22574217]; 2-deoxy-D-glucose [PMID 33770205]; Aflatoxin B2 alpha [PMID 30157460]; Copper [PMID 31162603]; FR900359 [PMID 37730182]; S-(1,2-dichlorovinyl)-L-cysteine [PMID 35811015]; Vincristine [PMID 23649840]; acrylamide [PMID 32763439]; aflatoxin B1 [PMID 30157460]; aldehyde [PMID 25014914]; all-trans-retinoic acid [PMID 23724009]; benzo[a]pyrene [PMID 21569818, 26238291, 30157460]; benzo[a]pyrene diol epoxide I [PMID 19150397]; bisphenol A [PMID 31601247]; butanal [PMID 26079696]; caffeine [PMID 35688186]; chelator [PMID 31162603]; coumarin [PMID 35688186]; dorsomorphin [PMID 27188386]; doxorubicin [PMID 29803840]; entinostat [PMID 26272509, 27188386]; lead(0) [PMID 28903495]; lipopolysaccharide [PMID 35811015]; melphalan [PMID 22363485]; methylarsonous acid [PMID 23487506, 24625837].
JADE2 is affected by methylmercury chloride [PMID 28001369]; methylparaben [PMID 31745603]; niclosamide [PMID 36318118]; panobinostat [PMID 26272509, 27188386]; pentanal [PMID 26079696]; phenylmercury acetate [PMID 27188386]; propanal [PMID 26079696]; sodium arsenite [PMID 34032870]; trichostatin A [PMID 24935251, 28542535, 33770205]; tris(2-butoxyethyl) phosphate [PMID 29024780]; valproic acid [PMID 23527032, 24935251, 25979313, 37505509]; vorinostat [PMID 33770205].